MNXR101209: LPS2 18 0 18 0

Reaction: Dag hs 18 0 18 0 + H2O = Monoacylglycerol 2 (homo sapiens C18:0) cytosol + octadecanoate
Not balanced or not checked.
Compounds:
- Dag hs 18 0 18 0 (MNXM146135; biggM:dag_hs_18_0_18_0)
- H2O (WATER; mnx:WATER), H2O, charge 0, SMILES [H]O[H]
- Monoacylglycerol 2 (homo sapiens C18:0) cytosol (MNXM146592; biggM:mag_hs_18_0)
- octadecanoate (MNXM236; chebi:25629), C18H35O2, charge -1, SMILES CCCCCCCCCCCCCCCCCC(=O)[O-]

The same reaction in each source database:
- BiGG LPS2_18_0_18_0 (LPS2 18 0 18 0): H+ + Octadecanoate (n-C18:0) + Monoacylglycerol 2 (homo sapiens C18:0) cytosol = H2O H2O + Dag hs 18 0 18 0[c]
